Curated chemical-gene interactions, Comparative Toxicogenomics Database
Organism: Homo sapiens

The compound results in increased expression of mRNA:
- ANXA2, FXYD3, HSPE1, SAT1, TMSB10 (PMID 15152939)
- FAS (PMID 16204068)

The compound results in increased expression of protein:
- FAS (PMID 15161716)

The compound results in increased phosphorylation of protein:
- STAT1 (PMID 16204068)

The compound results in decreased activity of protein:
- TYMS (PMID 17339891)

Interactions in context:
- TYMS protein inhibits the reaction [the compound results in increased expression of ANXA2 mRNA] (PMID 15152939)
- the compound results in increased expression of and results in increased localization of FAS protein (PMID 16204068)
- STAT1 protein promotes the reaction [the compound results in increased localization of FAS protein] (PMID 16204068)
- TP53 protein affects the reaction [the compound results in increased expression of FAS protein] (PMID 15161716)
- TYMS protein inhibits the reaction [the compound results in increased expression of FAS protein] (PMID 15161716)
- FOLR1 protein results in increased susceptibility to the compound (PMID 21879757)
- TYMS protein inhibits the reaction [the compound results in increased expression of SAT1 mRNA] (PMID 15152939)
- the compound inhibits the reaction [SLC19A1 protein results in increased transport of Methotrexate] (PMID 21879757)
- SLC19A1 exon mutant form results in decreased susceptibility to the compound (PMID 16505119)
- SLC19A1 protein results in increased susceptibility to the compound (PMID 21879757)
- SLC46A1 protein results in increased susceptibility to the compound (PMID 21879757)
- TP53 protein inhibits the reaction [the compound results in increased phosphorylation of STAT1 protein] (PMID 16204068)
- TP53 protein affects the susceptibility to the compound (PMID 17339891)
- TYMS protein affects the susceptibility to the compound (PMID 10482907, 17339891)

Effects on cell and tissue processes:
- [sodium arsenite affects amino acid metabolic process] which results in increased abundance of the compound, in Hep G2 Cells (PMID 38734222)

Compound: raltitrexed (MeSH C068874)
